clobenpropit
Type: synthetic organic

Targets:
H1 receptor [HRH1] (antagonist; pKi 5.6; human; PMID 12606603)
H2 receptor [HRH2] (antagonist; pKi 5.2; human; PMID 12606603)
H3 receptor [HRH3] (antagonist, selective; pKi 8.4-9.4; human; PMID 12606603, 10869375, 11284713, 11714875, 11090094, 12393057, 11179434)
H3 receptor [Hrh3] (antagonist; pKi 8.9-9.8; rat; PMID 12606603, 10869375, 11714875, 11162480, 11090094, 12393057)
H3 receptor [Hrh3] (antagonist; pKi 9.5; mouse; PMID 12706455)
H4 receptor [Hrh4] (agonist, partial agonist; pKi 7.2; rat; PMID 11561071)
H4 receptor [Hrh4] (agonist, partial agonist; pKi 7.8; mouse; PMID 11561071)
H4 receptor [HRH4] (agonist, partial agonist, selective; pKi 7.4-8.3; human; PMID 12606603, 11179434, 11561071, 11181941, 15947036)